Pathway figure: Putative metabolic map of GlcCer synthesis in fungi
Paper: Quality Control of Fungus-specific Glucosylceramide in Cryptococcus neoformans by Endoglycoceramidase-related Protein 1 (EGCrP1). Yohei Ishibashi, et al. J Biol Chem. 2012 Jan 2;287(1):368-381. PMC3249089, F7

Caption: Putative metabolic map of GlcCer synthesis in fungi. EGCrP1 controls the quality of GlcCer during production by converting the immature GlcCer to an immature ceramide, which follows the maturation pathway of ceramide. GlcCer surrounded by a dotted line shows the immature GlcCer found in egcrp1Δ.
